A KEGG ortholog group

Functional classification
  KEGG Orthology (KO) > Brite Hierarchies > Protein families: signaling and cellular processes > Transporters
  Transporters > Other transporters > Pores ion channels

Name of this ortholog: biopolymer transport protein ExbB
KEGG ortholog K03561
Symbol: exbB

Genes in model organisms
  Escherichia coli K-12 MG1655: exbB
  Pseudomonas aeruginosa PAO1: exbB1, exbB2, PA2983
  Synechocystis sp. PCC 6803: sll0477, exbB

Cross-references
  COG: COG0811
  TC: 1.A.30.2.1

References
  Eick-Helmerich K and Braun V. Import of biopolymers into Escherichia coli: nucleotide sequences of the exbB and exbD genes are homologous to those of the tolQ and tolR genes, respectively. J Bacteriol 171:5117-26 (1989) PMID:2670903
